C1y-C2b:O2x-*:C1z+X-C2c+X; C1z-C2c:O2x-*:C1y+X+X-C2b+X+X
KEGG reaction class RC01732 (atom-type changes at the reaction centre, the different atoms and the matched atoms)

[Substrate-product pairs]
* Trichloroethene / TCE epoxide

[Reactions]
* Trichloroethene + NADPH + Oxygen + H+ <=> TCE epoxide + NADP+ + H2O (R07098)
* Trichloroethene + NADH + H+ + Oxygen <=> TCE epoxide + NAD+ + H2O (R09141)

[Pathways]
* Chloroalkane and chloroalkene degradation (rn00625)
* Metabolism of xenobiotics by cytochrome P450 (rn00980)
* Microbial metabolism in diverse environments (rn01120)

[Orthologs]
* cytochrome P450 family 1 subfamily A1 [EC:1.14.14.1] (K07408)
* cytochrome P450 family 1 subfamily A2 [EC:1.14.14.1] (K07409)
* cytochrome P450 family 2 subfamily E1 [EC:1.14.14.-] (K07415)
